Candidate Homo sapiens genes, from OCR of the figure and alias matching: OSCAR, TREM2, GRB2, VAV3, SYK, TRAF2, TRAF6, GAB2, TEC, BTK, BLNK, TAB2, TAB1, MITF, NFATC1
Candidate Mus musculus genes, from OCR of the figure and alias matching: Oscar, Trem2, Src, Grb2, Vav3, Syk, Traf2, Traf6, Gab2, Tec, Btk, Blnk, Tab2, Tab1, Mitf, Nfatc1

Caption: Signaling networks in osteoclastogenesis. Osteoclastogenesis is principally stimulated by RANKL and M-CSF. During the early stage of OC differentiation, M-CSF signaling induces Akt and ERK activation leading to OC proliferation and differentiation. Then, RANKL induces NF-κB, AP-1, CREB, MITF and NFATc1 activation via TRAF6 recruitment and the MAPKs, Akt, Vav3 and c-Src signaling cascades to promote the differentiation of OC precursors into mature OCs. RANKL signaling is further strengthened by TREM2- or OSCAR-mediated costimulatory signaling pathway through the induction of DAP12/FcRγ-Syk-PLCγ signaling cascades that activate calcium signaling and NFATc1 induction.Grb2, growth factor receptor bound protein 2; TAK1, transforming growth factor-β kinase 1; TAB, transforming growth factor-β kinase 1 binding protein; NEMO, NF-κB essential modulator; IKK, inhibitor of IκB kinase; DAP12, DNAX-activating protein 12; FcRγ, Fc receptor common γ subunit; BLNK, B-cell linker protein; SLP-76, SH2 domain-containing leukocyte protein of 76 kDa; CaMKIV, Ca2+/calmodulin-dependent protein kinase IV; CREB, cyclic adenosine monophosphate response element-binding protein; MITF, microphthalmia transcription factor.
Paper: Regulation of Osteoclast Differentiation by Cytokine Networks. Dulshara Sachini Amarasekara, et al. Immune Netw. 2018 Feb;18(1):e8. PMC5833125, F2
Pathway figure: Signaling networks in osteoclastogenesis
